Epoxide hydrolase 1 (gene EPHX1, UniProt P07687, HMDBP12314); also called Epoxide hydratase, Microsomal epoxide hydrolase, mEH

Organism: Rattus norvegicus
EC: 3.3.2.9
Specific function: Biotransformation enzyme that catalyzes the hydrolysis of arene and aliphatic epoxides to less reactive and more water soluble dihydrodiols by the trans addition of water. May play a role in the metabolism of endogenous lipids such as epoxide-containing fatty acids. Metabolizes the abundant endocannabinoid 2-arachidonoylglycerol (2-AG) to free arachidonic acid (AA) and glycerol (By similarity).
Domains: EHN (PF06441)

Reactions:
Cis-stilbene oxide + Water = (+)-(1R,2R)-1,2-Diphenylethane-1,2-diol (experimental data)
Naphthalene epoxide + Water = 1,2-Dihydronaphthalene-1,2-diol (experimental data; R07013)
(1S,2R)-Naphthalene 1,2-oxide + Water = 1,2-Dihydronaphthalene-1,2-diol (experimental data; R07014)
1-Nitronaphthalene-5,6-oxide + Water = 1-Nitro-5,6-dihydroxy-dihydronaphthalene (experimental data; R07027)
Bromobenzene-3,4-oxide + Water = Bromobenzene-3,4-dihydrodiol (experimental data; R07071)
Bromobenzene-2,3-oxide + Water = Bromobenzene-2,3-dihydrodiol (experimental data; R07072)
Benzo[a]pyrene-7,8-oxide + Water = Benzo[a]pyrene-7,8-diol (experimental data; R07082)
2,3-Epoxyaflatoxin B1 + Water = Aflatoxin B1 diol (experimental data; R09410)
1a,11b-Dihydro-4,9-dimethylbenz[a]anthra[3,4-b]oxirene + Water = trans-3,4-Dihydro-3,4-dihydroxy-7,12-dimethylbenz[a]anthracene (experimental data; R09417)
7,12-Dimethylbenz[a]anthracene 5,6-oxide + Water = trans-5,6-Dihydro-5,6-dihydroxy-7,12-dimethylbenz[a]anthracene (experimental data; R09443)

Pathways:
Bile secretion (map04976); Chemical carcinogenesis - DNA adducts (map05204); Chemical carcinogenesis - reactive oxygen species (map05208); Chemical carcinogenesis - receptor activation (map05207); Metabolism of xenobiotics by cytochrome P450 (map00980)

Associated metabolites:
4-Methoxyphenyl

Gene Ontology:
Biological process: diol biosynthetic process; aromatic compound catabolic process; cellular response to glucocorticoid stimulus; arachidonic acid metabolic process; cellular response to organic substance; response to toxin; cellular aromatic compound metabolic process; epoxide metabolic process; response to organic cyclic compound; liver development
Cellular component: endoplasmic reticulum membrane; integral to membrane; plasma membrane; membrane; intracellular membrane-bounded organelle
Molecular function: epoxide hydrolase activity; enzyme binding; cis-stilbene-oxide hydrolase activity

References:
PMID 15489334, PMID 3032949, PMID 3755318, PMID 9245728, PMID 9854022, PMID 15047867